LCE3D: innate immunity interactions
Curated in InnateDB. Organism: Homo sapiens.

Phosphorylation of LCE3D by SRPK1 (phosphorylation reaction; SRPK1 as enzyme, LCE3D as enzyme target). protein kinase assay, PMID 23602568